D-leucine + O2 + H2O = 4-methyl-2-oxopentanoate + H2O2 + NH4(+)
Rhea reaction RHEA:78211

Left side:
- D-leucine [D-leucine zwitterion]: CHEBI:143079; formula C6H13NO2, charge 0; SMILES CC(C)C[C@@H]([NH3+])C(=O)[O-]
- O2 [dioxygen]: CHEBI:15379; formula O2, charge 0; SMILES O=O
- H2O [water]: CHEBI:15377; formula H2O, charge 0; SMILES O
Right side:
- 4-methyl-2-oxopentanoate: CHEBI:17865; formula C6H9O3, charge -1; SMILES CC(C)CC(=O)C(=O)[O-]
- H2O2 [hydrogen peroxide]: CHEBI:16240; formula H2O2, charge 0; SMILES OO
- NH4(+) [ammonium]: CHEBI:28938; formula H4N, charge 1; SMILES [NH4+]
Reaction SMILES (left to right): CC(C)C[C@@H]([NH3+])C(=O)[O-].O=O.[H]O[H]>>CC(C)CC(=O)C(=O)[O-].[H]OO[H].[H][N+]([H])([H])[H]
Status: approved, chemically balanced.
Gene Ontology function: GO:0003884 D-amino-acid oxidase activity
Specific form of: a D-alpha-amino acid + O2 + H2O = a 2-oxocarboxylate + H2O2 + NH4(+) (RHEA:21816)

Enzymes curated in Swiss-Prot (20 proteins, 20 organisms):
- Caenorhabditis elegans: daao-1, D-amino-acid oxidase (Q95XG9; physiological direction left-to-right; experimental; PMID:20564561)
- Cryptococcus deuterogattii (strain R265) (Cryptococcus gattii VGII (strain R265)): DAO2, D-amino-acid oxidase 2 (A0A095C6S0; physiological direction left-to-right; experimental; PMID:26132227)
- Dictyostelium discoideum (Social amoeba): ddo-1, D-amino-acid oxidase (Q556W1; physiological direction left-to-right; experimental; PMID:29740415)
- Dugesia ryukyuensis (Freshwater planarian flatworm): daao, D-amino acid oxidase (T2HG31; physiological direction left-to-right; experimental; PMID:24434168)
- Glutamicibacter protophormiae (Brevibacterium protophormiae): dao, D-amino-acid oxidase (Q7X2D3; physiological direction left-to-right; experimental; PMID:17279391, PMID:36889103)
- Homo sapiens (Human): DAO, D-amino-acid oxidase (P14920; physiological direction left-to-right; experimental; PMID:20567862)
- Mus musculus (Mouse): Dao, D-amino-acid oxidase (P18894; physiological direction left-to-right; experimental; PMID:20567862)
- Rasamsonia emersonii (Thermophilic fungus) (Talaromyces emersonii): DAO1, D-amino-acid oxidase (A0A499UB99; physiological direction left-to-right; experimental; PMID:31420577)
- Rhodotorula toruloides (Yeast) (Rhodosporidium toruloides): DAO1, D-amino-acid oxidase (P80324; physiological direction left-to-right; experimental; PMID:26132227)
- Rubrobacter xylanophilus (strain DSM 9941 / JCM 11954 / NBRC 16129 / PRD-1): dao, D-amino-acid oxidase (Q1AYM8; physiological direction left-to-right; experimental; PMID:25217016)
- Sus scrofa (Pig): DAO, D-amino-acid oxidase (P00371; physiological direction left-to-right; experimental; PMID:28592826)
- Trigonopsis variabilis (Yeast): DAO1, D-amino-acid oxidase (Q99042; physiological direction left-to-right; experimental; PMID:23157298)
- Unknown prokaryotic organism: dao, D-amino-acid oxidase (A0A0E3JXD9; physiological direction left-to-right; experimental; PMID:25900453)
- Caenorhabditis briggsae: daao-1, D-amino-acid oxidase (A8XJ44; physiological direction left-to-right; by similarity)
- Cavia porcellus (Guinea pig): DAO, D-amino-acid oxidase (Q9Z1M5; physiological direction left-to-right; by similarity)
- Cricetulus griseus (Chinese hamster) (Cricetulus barabensis griseus): DAO, D-amino-acid oxidase (Q9Z302; physiological direction left-to-right; by similarity)
- Macaca fascicularis (Crab-eating macaque) (Cynomolgus monkey): DAO, D-amino-acid oxidase (A2V9Y8; physiological direction left-to-right; by similarity)
- Oryctolagus cuniculus (Rabbit): DAO, D-amino-acid oxidase (P22942; physiological direction left-to-right; by similarity)
- Rattus norvegicus (Rat): Dao, D-amino-acid oxidase (O35078; physiological direction left-to-right; by similarity)
- Streptomyces coelicolor (strain ATCC BAA-471 / A3(2) / M145): dao, D-amino-acid oxidase (Q9X7P6; physiological direction left-to-right; curator inference)

Literature: PMID:31420577, PMID:17279391
